Caption: The metabolic features of TADC. The tumor-infiltrating TADC upregulate fatty acid metabolism to support their immunosuppressive function while the role amino acid and glycolysis pathway in not yet clear. “↑” indicates “increase.” CPT1A, Carnitine Palmitoyltransferase 1A.
Paper: Targeting Metabolic Pathways of Myeloid Cells Improves Cancer Immunotherapy. Jianying Li, et al. Front Cell Dev Biol. 2021;9:747863. PMC8721007, F4
Pathway figure: Targeting Metabolic Pathways of Myeloid Cells Improves Cancer Immunotherapy
